PTPN1 (Homo sapiens): relations recorded in NCI Pathway Interaction Database
These relations were computed from reaction records, so a cited paper may support only one of the underlying steps.

PTPN1 changes the state of HGF [PMID 18819921].
PTPN1 controls phosphorylation of MET [PMID 18819921].
PTPN1 has its state changed by NOX4 [PMID 9624118, 11297536, 11864611, 12802338, 14966267, 15192089]; TXN [PMID 9624118, 11297536, 11864611, 12802338, 14966267, 15192089].